MNXR111954: Plastoquinol:oxidized-plastocyanin oxidoreductase

Reaction: 2 H(+) (MNXM1) + plastoquinone-9 (MNXM732531) + 2 a reduced plastocyanin (MNXM9034) = plastoquinol-9 (MNXM6387) + 2 an oxidized plastocyanin (MNXM8977)
Mass and charge balanced.
Compounds:
- H(+) (MNXM1; mnx:PROTON), H, charge 1, SMILES [H+]
- plastoquinone-9 (MNXM732531; chebi:28377), C53H80O2, charge 0, SMILES CC(C)=CCC/C(C)=C/CC/C(C)=C/CC/C(C)=C/CC/C(C)=C/CC/C(C)=C/CC/C(C)=C/CC/C(C)=C/CC/C(C)=C/CC1=CC(=O)C(C)=C(C)C1=O
- a reduced plastocyanin (MNXM9034; metacycM:Plastocyanin-Reduced), Cu*8, charge 1, SMILES [*][*][Cu+]([*][*])([*][*])[*][*]
- plastoquinol-9 (MNXM6387; chebi:28026), C53H82O2, charge 0, SMILES CC(C)=CCC/C(C)=C/CC/C(C)=C/CC/C(C)=C/CC/C(C)=C/CC/C(C)=C/CC/C(C)=C/CC/C(C)=C/CC/C(C)=C/CC1=C(O)C(C)=C(C)C(O)=C1
- an oxidized plastocyanin (MNXM8977; metacycM:Oxidized-Plastocyanins), Cu*8, charge 2, SMILES [*][*][Cu+2]([*][*])([*][*])[*][*]
EC numbers: 1.10.9.1 (Transferred entry: 7.1.1.6); 1.10.99.1 (Transferred entry: 7.1.1.6)

The same reaction in each source database:
- ModelSEED rxn12059 (Plastoquinol:oxidized-plastocyanin oxidoreductase; R08409): 2 Oxidized plastocyanin + Plastoquinol-9 = 2 H+ + Plastoquinone A + 2 Reduced plastocyanin
- ModelSEED rxn20595 (plastoquinol-plastocyanin reductase; PLASTOQUINOL--PLASTOCYANIN-REDUCTASE-RXN.c; cytochrome b6/ complex; cytochrome b6/f complex; cytochrome b6f complex; cytochrome f/b6 complex; plastoquinol/plastocyanin oxidoreductase; plastoquinol:oxidized-plastocyanin oxidoreductase): Plastoquinol-9 + 2 Oxidized-Plastocyanins = 2 H+ + Plastoquinone A + 2 Plastocyanin-Reduced
- ModelSEED rxn20596 (plastoquinol-plastocyanin reductase; PLASTOQUINOL--PLASTOCYANIN-REDUCTASE-RXN.d; cytochrome b6/ complex; cytochrome b6/f complex; cytochrome b6f complex; cytochrome f/b6 complex; plastoquinol/plastocyanin oxidoreductase; plastoquinol:oxidized-plastocyanin oxidoreductase): Plastoquinol-9 + 2 Oxidized-Plastocyanins = 2 H+ + Plastoquinone A + 2 Plastocyanin-Reduced
- ModelSEED rxn38264 (plastoquinol-plastocyanin reductase; PLASTOQUINOL--PLASTOCYANIN-REDUCTASE-RXN.e; cytochrome b6/ complex; cytochrome b6/f complex; cytochrome b6f complex; cytochrome f/b6 complex; plastoquinol/plastocyanin oxidoreductase; plastoquinol:oxidized-plastocyanin oxidoreductase): Plastoquinol-9 + 2 Oxidized-Plastocyanins = 2 H+ + Plastoquinone A + 2 Plastocyanin-Reduced
